Pathway: L-phenylalanine biosynthesis
Organism: Aquifex aeolicus (strain VF5)

Class: Amino-acid biosynthesis

Sub-pathway: phenylpyruvate from prephenate
Step 1 of 1: Bifunctional chorismate mutase/prephenate dehydratase, gene pheA (aq_951), UniProt O67085, EC 5.4.99.5, 4.2.1.51
  chorismate = prephenate [RHEA:13897]
  prephenate + H(+) = 3-phenylpyruvate + CO2 + H2O [RHEA:21648]
  Location: Cytoplasm
  Function: Catalyzes the Claisen rearrangement of chorismate to prephenate and the decarboxylation/dehydration of prephenate to phenylpyruvate.
  Evidence for the pathway: by similarity
